Reaction: (1S,4S)-dihydrocarvone (MNXM1864) = (1S,2R,4S)-neodihydrocarveol (MNXM4906)
Not balanced or not checked.
Compounds:
- (1S,4S)-dihydrocarvone (MNXM1864; chebi:168), C10H16O, charge 0, SMILES C=C(C)[C@H]1CC[C@H](C)C(=O)C1
- (1S,2R,4S)-neodihydrocarveol (MNXM4906; chebi:158), C10H18O, charge 0, SMILES C=C(C)[C@H]1CC[C@H](C)[C@H](O)C1

The same reaction in each source database:
- ModelSEED: (1S,2R,4S)-Neo-dihydrocarveol = 2 H+ + (1S,4S)-Dihydrocarvone

Names: menth-8-en-2-ol:NAD+ oxidoreductase; (1S,2R,4S)-neo-dihydrocarveol dehydrogenase; R06385; dihydrocarveol dehydrogenase
EC numbers: 1.1.1.296 (dihydrocarveol dehydrogenase)
Source identifiers: ModelSEED rxn04251
MetaNetX MNXR134627
